MNXR123296: ribonuclease P

Reaction: a tRNA fragment + an uncharged tRNA = a tRNA precursor with a 5' extension + H2O
Not balanced or not checked.
Compounds:
- a tRNA fragment (MNXM164495; metacycM:tRNA-fragment)
- an uncharged tRNA (MNXM7850; metacycM:tRNAs), C28H34N11O21P3*, charge -3, SMILES [*]OP(=O)([O-])OC[C@H]1O[C@@H](N2C=CC(N)=NC2=O)[C@H](O)[C@@H]1OP(=O)([O-])OC[C@H]1O[C@@H](N2C=CC(N)=NC2=O)[C@H](O)[C@@H]1OP(=O)([O-])OC[C@H]1O[C@@H](N2C=NC3=C(N)N=CN=C32)[C@H](O)[C@@H]1O
- a tRNA precursor with a 5' extension (MNXM7207; metacycM:CPD0-2354)
- H2O (WATER; mnx:WATER), H2O, charge 0, SMILES [H]O[H]
EC numbers: 3.1.26.5 (ribonuclease P)

The same reaction in each source database:
- MetaCyc RXN0-6480: a tRNA precursor with a 5' extension + H2O => an uncharged tRNA + a tRNA fragment
